benzo[a]pyrene-7,8-diol,NADPH:oxygen oxidoreductase (RH-hydroxylating or -epoxidizing)
KEGG reaction R07085

## Equation
Benzo[a]pyrene-7,8-dihydrodiol + NADPH + Oxygen + H+ <=> Benzo[a]pyrene-7,8-dihydrodiol-9,10-oxide + NADP+ + H2O

## Compounds
* H2O (C00001, H2O)
* NADPH (C00005, C21H30N7O17P3)
* NADP+ (C00006, C21H29N7O17P3)
* Oxygen (C00007, O2)
* H+ (C00080, H)
* Benzo[a]pyrene-7,8-dihydrodiol (C14852, C20H14O2)
* Benzo[a]pyrene-7,8-dihydrodiol-9,10-oxide (C14853, C20H14O3)

## Substrate-product pairs
* NADPH / NADP+ (RC00001)
* Benzo[a]pyrene-7,8-dihydrodiol / Benzo[a]pyrene-7,8-dihydrodiol-9,10-oxide (RC01727)

## Pathways
* Metabolism of xenobiotics by cytochrome P450 (map00980)

## Enzymes
* unspecific monooxygenase (EC 1.14.14.1)
* (EC 1.14.14.-)

## Orthologs
* cytochrome P450 family 1 subfamily A1 (CYP1A1, K07408): human CYP1A1
* cytochrome P450 family 1 subfamily B1 (CYP1B1, K07410): human CYP1B1
* cytochrome P450 family 3 subfamily A4 (CYP3A4, K17689): human CYP3A4
* cytochrome P450 family 2 subfamily C9 (CYP2C9, K17719): human CYP2C9

## Comment
* CYP1A1, CYP1B1, CYP2C9, CYP3A4
